# glycosyltransferase 1 domain-containing protein 1
KEGG ortholog K26816
Symbol: GLT1D1
EC: 2.4.-.-

Functional classification:
* KEGG Orthology (KO) > Not Included in Pathway or Brite > Unclassified: metabolism > Enzymes with EC numbers

Genes in model organisms:
* Homo sapiens (human): GLT1D1
* Mus musculus (house mouse): Glt1d1
* Rattus norvegicus (rat): Glt1d1
* Danio rerio (zebrafish): glt1d1

Cross-references:
* CAZy: GT4

References:
* Liu X et al. Overexpression of GLT1D1 induces immunosuppression through glycosylation of PD-L1 and predicts poor prognosis in B-cell lymphoma. Mol Oncol 14:1028-1044 (2020) doi:10.1002/1878-0261.12664
